Reaction: H2O + Benzyloxycarbonyl-Gly-Leu-Leu <-> Benzyloxycarbonyl-Gly + Leu-Leu (SABIO-RK)
MetaNetX Reaction: MNXR132386

Bacillus thermoproteolyticus: thermolysin (EC 3.4.24.27), npr (P00800). Source: Thermolysin: kinetic study with oligopeptides (PMID 4993757).
  - H2O + Benzyloxycarbonyl-Gly-Leu-Leu => Leu-Leu + Benzyloxycarbonyl-Gly; rate law Michaelis-Menten; pH 7, 40 °C; concentration(Benzyloxycarbonyl-Gly-Leu-Leu) 0 to 0.025 M, concentration(unknown compound) 0.0004 mg/ml, Km(Benzyloxycarbonyl-Gly-Leu-Leu) 0.0026 M, kcat/Km(Benzyloxycarbonyl-Gly-Leu-Leu) 1.439e+05 M^-1 s^-1, kcat 374 s^-1